Cellfood
Homo sapiens, Comparative Toxicogenomics Database, MeSH C532683

Cellfood results in decreased expression of protein:
- BCL2, MYC (PMID 24598211)
- HIF1A, SLC2A1 (PMID 24016597)

Cellfood results in increased expression of protein:
- CDKN1A, CDKN1B, TP53 (PMID 24598211)

Cellfood results in increased activity of protein:
- CASP3 (PMID 24016597)

Cellfood affects the activity of protein:
- HIF1A (PMID 21893688)

Cellfood results in increased cleavage of protein:
- PARP1 (PMID 24598211)

Cellfood results in increased expression of:
- SOD2 (PMID 21893688)

Interactions in context:
- Cellfood results in decreased phosphorylation of and results in decreased activity of AKT1 protein (PMID 24598211)

Effects on cell and tissue processes:
- Cellfood results in increased aerobic respiration, in Human Umbilical Vein Endothelial Cells, Cell Line (PMID 21893688)
- Cellfood results in decreased cell population proliferation, in Cell Line, Tumor (PMID 24598211)
- [Cellfood co-treated with Edetic Acid] affects homocysteine metabolic process, in Blood (PMID 25114898)
- Cellfood results in increased negative regulation of mitotic cell cycle, in Cell Line, Tumor (PMID 24598211)
- Cellfood results in increased positive regulation of apoptotic process, in Cell Line, Tumor (PMID 24598211)
- Cellfood results in increased positive regulation of apoptotic process, in Jurkat Cells (PMID 24016597)
- Cellfood results in increased positive regulation of apoptotic process, in U937 Cells (PMID 24016597)
- Cellfood results in increased positive regulation of apoptotic process, in K562 Cells (PMID 24016597)
- Cellfood inhibits the reaction [Oxygen deficiency results in increased reactive oxygen species biosynthetic process], in Human Umbilical Vein Endothelial Cells, Cell Line (PMID 21893688)
- [Cellfood co-treated with Edetic Acid] affects reactive oxygen species metabolic process, in Blood (PMID 25114898)
